Left side:
- N,N',N'',N'''-tetraacetylchitotetraose: CHEBI:143142; formula C32H54N4O21, charge 0; SMILES CC(=O)N[C@H]1[C@H](O[C@H]2[C@H](O)[C@@H](NC(C)=O)C(O)O[C@@H]2CO)O[C@H](CO)[C@@H](O[C@@H]2O[C@H](CO)[C@@H](O[C@@H]3O[C@H](CO)[C@@H](O)[C@H](O)[C@H]3NC(C)=O)[C@H](O)[C@H]2NC(C)=O)[C@@H]1O
- O2 [dioxygen]: CHEBI:15379; formula O2, charge 0; SMILES O=O
Right side:
- N,N',N'',N'''-tetraacetylchitotetraono-1,5-lactone: CHEBI:143143; formula C32H52N4O21, charge 0; SMILES CC(=O)N[C@H]1[C@H](O[C@H]2[C@H](O)[C@@H](NC(C)=O)C(=O)O[C@@H]2CO)O[C@H](CO)[C@@H](O[C@@H]2O[C@H](CO)[C@@H](O[C@@H]3O[C@H](CO)[C@@H](O)[C@H](O)[C@H]3NC(C)=O)[C@H](O)[C@H]2NC(C)=O)[C@@H]1O
- H2O2 [hydrogen peroxide]: CHEBI:16240; formula H2O2, charge 0; SMILES OO
Reaction SMILES (left to right): CC(=O)N[C@H]1[C@H](O[C@H]2[C@H](O)[C@@H](NC(C)=O)C(O)O[C@@H]2CO)O[C@H](CO)[C@@H](O[C@@H]2O[C@H](CO)[C@@H](O[C@@H]3O[C@H](CO)[C@@H](O)[C@H](O)[C@H]3NC(C)=O)[C@H](O)[C@H]2NC(C)=O)[C@@H]1O.O=O>>CC(=O)N[C@H]1[C@H](O[C@H]2[C@H](O)[C@@H](NC(C)=O)C(=O)O[C@@H]2CO)O[C@H](CO)[C@@H](O[C@@H]2O[C@H](CO)[C@@H](O[C@@H]3O[C@H](CO)[C@@H](O)[C@H](O)[C@H]3NC(C)=O)[C@H](O)[C@H]2NC(C)=O)[C@@H]1O.[H]OO[H]
Status: approved, chemically balanced.

Enzymes curated in Swiss-Prot (1 proteins, 1 organisms):
- Gibberella zeae (strain ATCC MYA-4620 / CBS 123657 / FGSC 9075 / NRRL 31084 / PH-1) (Wheat head blight fungus) (Fusarium graminearum): chitO, Chitooligosaccharide oxidase (I1S2K2; experimental; PMID:17900572)

Literature: PMID:17900572

These participants make up RHEA:59552: N,N',N'',N'''-tetraacetylchitotetraose + O2 = N,N',N'',N'''-tetraacetylchitotetraono-1,5-lactone + H2O2
